Relations of Homo sapiens CTH in HumanCyc, through Pathway Commons
Pathway Commons derived these pairs by rule from the database's reactions. Any PMIDs belong to those reactions, and may not test the pair.

CTH catalyses a step that follows the step catalysed by CNDP2 [PMID 10212249, 12473676, 19261609, 19346245, 23600844]; PCYOX1 [PMID 19261609, 23600844]; SLC1A4 [PMID 19261609, 23600844].
CTH catalyses a step that precedes the step catalysed by AGXT [PMID 6783036, 19261609, 23600844]; AGXT2 [PMID 19261609, 23600844]; CARS1 [PMID 10212249, 11347887, 19261609]; CARS2 [PMID 10212249]; CISD1 [PMID 10212249, 36194135]; CPS1 [PMID 6249820, 7248316, 10212249, 19261609, 23600844]; GCLC [PMID 7826375, 9675072, 10212249, 10515893, 10727430, 10733484 and 3 more]; GCLM [PMID 7826375, 9675072, 10212249, 10515893, 10727430, 10733484 and 3 more]; GLUL [PMID 6461656, 8551033, 9359847, 10212249, 10727430, 15189131 and 2 more]; GMPR [PMID 10212249, 19261609, 23600844]; GMPR2 [PMID 10212249, 19261609, 23600844]; GNPDA1 [PMID 10212249, 19261609, 23600844]; GNPDA2 [PMID 10212249, 19261609, 23600844]; GPT [PMID 1931970, 19261609, 23600844]; GPT2 [PMID 11863375, 19261609, 23600844]; LDHA [PMID 10108, 21765, 6461656, 10727430, 11276087, 15189131 and 2 more]; LDHAL6A [PMID 10108, 21765, 6461656, 10727430, 15189131, 19261609 and 1 more]; LDHAL6B [PMID 10108, 21765, 6461656, 10727430, 15189131, 19261609 and 1 more]; LDHB [PMID 10108, 21765, 6461656, 10727430, 11276087, 15189131 and 2 more]; LDHC [PMID 11276087, 19261609, 23600844]; MOCOS [PMID 10212249, 11302742, 19261609]; NFS1 [PMID 10212249, 18650437, 19261609]; PPCS [PMID 10212249, 10727430, 11923312, 12906824, 15189131, 19261609]; SQOR [PMID 10212249, 12832624, 18494801, 19261609, 22852582, 23600844]; TYW1 [PMID 19261609, 23600844].
CTH catalyses a step that precedes the step catalysed by VDAC1 [PMID 19261609, 23233904, 23600844]; VDAC2 [PMID 19261609, 23600844]; VDAC3 [PMID 19261609, 23600844].